Reaction: n UDP-N-acetyl-D-glucosamine + n UDP-D-glucuronate <=> Hyaluronic acid + 2n UDP
KEGG reaction R06068

## Equation
n UDP-N-acetyl-D-glucosamine + n UDP-D-glucuronate <=> Hyaluronic acid + 2n UDP

## Enzymes
* hyaluronan synthase (EC 2.4.1.212)

## Comment
* Same as: R05327
